Ro 31-8220
Macaca fascicularis, Comparative Toxicogenomics Database, MeSH C064758

Interactions in context:
- Ro 31-8220 inhibits the reaction [Gemfibrozil results in decreased expression of SERPINE1 mRNA] (PMID 9012633)
- Ro 31-8220 inhibits the reaction [Tetradecanoylphorbol Acetate results in increased expression of SERPINE1 mRNA] (PMID 9012633)
